Possible Homo sapiens genes, matched automatically to the figure's text: ATP7B, CCS, ATOX1, COX17, SOD1, NDUFA13

Caption: Perspective on targeting copper metabolism for the treatment of hepatocellular carcinoma. A: Copper metabolism in hepatocytes. Copper metabolism in hepatocytes is regulated by a network of copper transporters and chaperons. Following copper uptake mediated by the influx copper transporter, hCtr1, copper is transported intracellularly by copper chaperons and copper homeostasis is maintained by the outflow of copper mediated by the efflux copper transporter, ATP7B; B: Targeting copper metabolism for the treatment of hepatocellular carcinoma (HCC). Copper is required for cell proliferation and may play a role in the signaling transduction pathway regulating proliferation of HCC cells. Targeting copper metabolism with copper chelators has been tested for anti-copper therapy of HCC, with variable response. RNAi-mediated knockdown of hCtr1 and/or other copper chaperons is a potential new approach for targeted anti-copper gene therapy of HCC. Furthermore, ionic 64CuCl2 or 67CuCl2 have potential as new radiopharmaceuticals for systemic radionuclide therapy of HCC, based on increased 64Cu uptake of HCC visualized on preclinical PET/CT images. hCtr1: Human copper transporter 1; ATOX-1: Antioxidant 1; Cox 17: Cytochrome c oxidase 17; CCS: Copper chaperone for superoxide dismutase; SOD1: Superoxide dismutase 1; GSH: Glutathione; MT: Metallothionein; ATP7A: Copper-transporting ATPase 1; ATP7B: Copper-transporting ATPase 2; PET/CT: Hybrid position emission tomography and computed tomography.
Paper: Molecular imaging and therapy targeting copper metabolism in hepatocellular carcinoma. Jason Wachsmann, et al. World J Gastroenterol. 2016 Jan 7;22(1):221-231. PMC4698487, F2
Pathway figure: Perspective on targeting copper metabolism for the treatment of hepatocellular carcinoma
